# High affinity immunoglobulin epsilon receptor

Organism: Homo sapiens

## Reactions it takes part in
High affinity immunoglobulin epsilon receptor + Tyrosine-protein kinase Lyn => Tyrosine-protein kinase BTK + Tyrosine-protein kinase Fyn
High affinity immunoglobulin epsilon receptor + Tyrosine-protein kinase SYK => GRB2-associated-binding protein 2 + 1-phosphatidylinositol 4,5-bisphosphate phosphodiesterase gamma-1 + Phosphatidylinositol 3-kinase + Lymphocyte cytosolic protein 2 + Guanine nucleotide exchange factor VAV3 + Linker for activation of T-cells family member 1

## Subunits
High affinity immunoglobulin epsilon receptor subunit alpha (FCER1A, UniProt P12319)
High affinity immunoglobulin epsilon receptor subunit beta (MS4A2, UniProt Q01362)
High affinity immunoglobulin epsilon receptor subunit gamma (FCER1G, UniProt P30273), 2 copies